Pathway figure: Three pathways for trehalose synthesis in C
Paper: Impact of Heterologous Expression of Escherichia coli UDP-Glucose Pyrophosphorylase on Trehalose and Glycogen Synthesis in Corynebacterium glutamicum. Leandro Padilla, et al. Appl Environ Microbiol. 2004 Jul;70(7):3845-3854. PMC444832, FIG. 1
Text mining of the figure suggests these Homo sapiens genes: TREH

Caption: Three pathways for trehalose synthesis in C. glutamicum and Mycobacterium tuberculosis. The otsBA pathway leads to trehalose from glucose 6-phosphate through UDP-glucose and trehalose 6-phosphate as intermediates. In the treYZ pathway, isomerization and hydrolysis of a α(1-4)glucan leads to trehalose. The synthesis of such glucans proceeds in a way fairly similar to the otsBA pathway, with ADP-glucose as the glucosyl donor. Finally, the treS pathway leads to trehalose after isomerization of maltose, when this sugar is available as a carbon source.
